Candidate Homo sapiens genes, from OCR of the figure and alias matching: CHUK, IKBKB, NFKBIA, OPN1LW, HMOX1, IL1B, SOD3, SOD2, IKBKG, IL6, SOD1

Caption: The potential pathway of Nrf2 inhibiting oxidative stress and inflammatory response.
Paper: The Protective Effect of Astaxanthin on Cognitive Function via Inhibition of Oxidative Stress and Inflammation in the Brains of Chronic T2DM Rats. Yonghao Feng, et al. Front Pharmacol. 2018;9:748. PMC6048598, FIGURE 7
Pathway figure: Potential pathway of Nrf2 inhibiting oxidative stress and inflammatory response
